Organism: Homo sapiens

Regulation collected from pathway and interaction resources:
ATOH1 (Transcription factor ATOH1) activates [this gene product] [SPIKE; PMID 18212062]
ATOH1 (Transcription factor ATOH1) induces transcription of [this gene product] [ExTRI, GEREDB, NTNU.Curated; PMID 16384683, 18212062]

Intercellular roles and location: intracellular

Target: BARHL1
Identifier: Q9BZE3
Protein name: BarH-like 1 homeobox protein